Pathway figure: Autophagy, Unfolded Protein Response, and Neuropilin-1 Cross-Talk in SARS-CoV-2 Infection: What Can Be Learned from Other Coronaviruses
Paper: Autophagy, Unfolded Protein Response, and Neuropilin-1 Cross-Talk in SARS-CoV-2 Infection: What Can Be Learned from Other Coronaviruses. Morvarid Siri, et al. Int J Mol Sci. 2021 Jun;22(11):5992. PMC8199451, F1
Possible Homo sapiens genes, matched automatically to the figure's text: ATF6, XBP1, ATF4, EIF2A
Possible Mus musculus genes, matched automatically to the figure's text: Atf6, Xbp1, Atf4, Eif2a, Ie

Caption: UPR signaling pathways. IRE1α, PERK, and ATF6 are three sensors of the UPR pathway. ER stress releases GRP78 from these sensors. After this release, activated PERK induces the eukaryotic initiation factor 2α (eIF2α) phosphorylation and ATF4 is activated and translocated to the nucleus to trigger the transcription of certain genes. IRE1α is autophosphorylated and oligomerized in response to ER stress. The activated IRE-1 provides the active form of the X-box binding protein (XBP1) transcription factor mRNA, which contributes to protein folding by regulating the expression of genes related to the proper unfolding of proteins and the secretion and destruction of the ER proteins. ATF6 is processed by Site-1 protease (S1P) and Site-2 protease (S2P). Activated ATF6 also translocates to the nucleus and, as a transcription factor, induces the transcription of ER chaperones. IRE1: inositol-requiring enzymes; PERK: protein kinase R (PKR)-like ER kinase; ATF6: activating transcription factor 6; GRP78: glucose-regulated protein 78; eIF2: eukaryotic initiation factor 2; ATF4: activating transcription factor 4; XBP1: X-box binding protein; ERAD: endoplasmic-reticulum-associated protein degradation; GADD34: growth arrest and DNA damage inducible protein 34; RIDD: regulated IRE1-dependent decay; JNK: c-Jun N-terminal kinase.
